Text mining of the figure suggests these Homo sapiens genes: GIP, LPA, RAF1, MAG, LPP, MAPK14, MYC, STAT1, RHO, TSC1, TSC2, MTOR

Caption: LPA effect and signal transduction pathway. A: Ras/Raf1/MEK/ERK signal pathway[]; B: G12/13-Rho-GEFs-RhoA signal pathway; C: PI3K-AKT/PKB signal pathway; D: Possible signal pathways mediated by LPA effect on SW480 cells.
Paper: Effects of lysophosphatidic acid on human colon cancer cells and its mechanisms of action. Hong Sun, et al. World J Gastroenterol. 2009 Sep 28;15(36):4547-4555. PMC2751999, Figure 6
Pathway figure: LPA effect and signal transduction pathway
